COQ2, 4-hydroxybenzoate octaprenyltransferase (Saccharomyces cerevisiae S288c)
============================================================

Lipid-related gene in the LIPID MAPS Proteome Database (LMP007472). Gene ID 855778. UniProt P32378.

Synonyms: -
EC Number: 2.5.1.39
Catalytic Activity: A polyprenyl diphosphate + 4-hydroxybenzoate = diphosphate + a 4-hydroxy-3-polyprenylbenzoate.
Function: Catalyzes the prenylation of para-hydroxybenzoate (PHB) with an all-trans polyprenyl group. Mediates the second step in the final reaction sequence of coenzyme Q (CoQ) biosynthesis, which is the condensation of the polyisoprenoid side chain with PHB (By similarity)
Function: Catalyzes the prenylation of para-hydroxybenzoate (PHB) with an all-trans polyprenyl group. Mediates the second step in the final reaction sequence of coenzyme Q (CoQ) biosynthesis, which is the condensation of the polyisoprenoid side chain with PHB (By similarity). {ECO:0000250}.
Pathway: Cofactor biosynthesis; ubiquinone biosynthesis.
Similarity: Belongs to the UbiA prenyltransferase family
Similarity: Belongs to the UbiA prenyltransferase family. {ECO:0000305}.
Subcellular Location: Mitochondrion inner membrane; Multi-pass membrane protein.
KEGG pathways: Biosynthesis of secondary metabolites; Metabolic pathways; Ubiquinone and other terpenoid-quinone biosynthesis; Ubiquinone biosynthesis, eukaryotes, 4-hydroxybenzoate => ubiquinone
BioCyc pathways: superpathway of chorismate metabolism; superpathway of ubiquinol-6 biosynthesis; superpathway of ubiquinol-6 biosynthesis (eukaryotic); ubiquinol-6 biosynthesis from 4-aminobenzoate; ubiquinol-6 biosynthesis from 4-aminobenzoate (eukaryotic); ubiquinol-6 biosynthesis from 4-hydroxybenzoate (eukaryotic); ubiquinol-6 bypass biosynthesis; ubiquinol-6 bypass biosynthesis (eukaryotic)
Reactome pathways: Metabolism; Metabolism of lipids and lipoproteins; Metabolism of proteins; Mitochondrial protein import; Ubiquinol biosynthesis
GO function: 4-hydroxybenzoate decaprenyltransferase activity (IEA); 4-hydroxybenzoate nonaprenyltransferase activity (IEA); 4-hydroxybenzoate octaprenyltransferase activity (IMP)
GO process: isoprenoid biosynthetic process (IEA); ubiquinone biosynthetic process (IMP)
GO component: integral component of mitochondrial membrane (IDA); mitochondrial inner membrane (TAS); mitochondrial intermembrane space (TAS); mitochondrion (IDA)
Domains: 4-hydroxybenzoate polyprenyl transferase; UbiA prenyltransferase family